Reaction: 5-phospho-alpha-D-ribose 1,2-cyclic phosphate 1-phosphohydrolase (D-ribose 2,5-bisphosphate-forming)
KEGG reaction R10972

[Equation]
alpha-D-Ribose 1,2-cyclic phosphate 5-phosphate + H2O <=> D-Ribose 2,5-bisphosphate

[Compounds]
H2O (C00001, H2O)
alpha-D-Ribose 1,2-cyclic phosphate 5-phosphate (C20440, C5H10O10P2)
D-Ribose 2,5-bisphosphate (C20986, C5H12O11P2)

[Substrate-product pairs]
alpha-D-Ribose 1,2-cyclic phosphate 5-phosphate / D-Ribose 2,5-bisphosphate (RC00296)

[Pathways]
Phosphonate and phosphinate metabolism (map00440)

[Enzymes]
phosphoribosyl 1,2-cyclic phosphate 1,2-diphosphodiesterase (EC 3.1.4.57)

[Orthologs]
phosphoribosyl 1,2-cyclic phosphate 1,2-diphosphodiesterase (phnPP, K20859)
